Reaction: C15812 + C15813 = C15814
Not balanced or not checked.

The same reaction in each source database:
- ModelSEED: C15812 + C15813 = C15814

Names: R07461

Source identifiers: ModelSEED rxn07293
MetaNetX MNXR135558
